# Cytosol;Mid piece;Principal piece
Organism: Homo sapiens
Source: HPA subcellular, additional location

Members (2):
CCT8, IFT122